Organism: Streptococcus pyogenes serotype M12 (strain MGAS2096)

Member: Glucose-6-phosphate isomerase, gene pgi (MGAS2096_Spy0198), UniProt Q1JDQ8, EC 5.3.1.9
  alpha-D-glucose 6-phosphate = beta-D-fructose 6-phosphate [RHEA:11816]
  Location: Cytoplasm
  Evidence for the pathway: by sequence model
Member: Triosephosphate isomerase, gene tpiA (MGAS2096_Spy0521), UniProt Q1JCT5, EC 5.3.1.1
  D-glyceraldehyde 3-phosphate = dihydroxyacetone phosphate [RHEA:18585]
  Location: Cytoplasm
  Evidence for the pathway: by sequence model

Pathway: gluconeogenesis (carbohydrate biosynthesis) in Streptococcus pyogenes serotype M12 (strain MGAS2096).
